isopyridoxal dehydrogenase (5-pyridoxate-forming)
EC 1.2.1.102
Class: Oxidoreductases > Acting on the aldehyde or oxo group of donors > With NAD+ or NADP+ as acceptor
Systematic name: isopyridoxal:NAD+ oxidoreductase (5-pyridoxate-forming)

[Reaction]
  isopyridoxal + NAD+ + H2O = 5-pyridoxate + NADH + H+

[Reactions in KEGG]
  Isopyridoxal + NAD+ + H2O <=> 3-Hydroxy-4-hydroxymethyl-2-methylpyridine-5-carboxylate + NADH + H+ (R12265)

[Substrates]
  isopyridoxal; NAD+; H2O

[Products]
  5-pyridoxate; NADH; H+

[Pathways]
  Vitamin B6 metabolism (map00750)

[Comment]
  The enzyme, characterized from the bacterium Arthrobacter sp. Cr-7, participates in the degradation of pyridoxine. The enzyme also catalyses the activity of EC 1.1.1.416, isopyridoxal dehydrogenase (5-pyridoxolactone-forming).

[History]
  EC 1.2.1.102 created 2018

[References]
  Lee YC et al. Enzymes of vitamin B6 degradation. Purification and properties of isopyridoxal dehydrogenase and 5-formyl-3-hydroxy-2-methylpyridine-4-carboxylic-acid dehydrogenase. J Biol Chem 261:15106-11 (1986) PMID:3533936
